Reaction: H2O + N-Acetyl-L-phenylalanine ethyl ester <-> Ethanol + N-Acetyl-L-phenylalanine (SABIO-RK)

Bacillus alcalophilus: Serine endopeptidases (EC 3.4.21), P27693. Source: Kinetic and molecular properties of Bacillus subtilis IBTC-3 subtilisin (PMID 15649780).
  H2O + N-Acetyl-L-phenylalanine ethyl ester => Ethanol + N-Acetyl-L-phenylalanine; rate law Michaelis-Menten; pH 8, 30 °C; Km(N-Acetyl-L-phenylalanine ethyl ester) 0.00038 M, kcat/Km(N-Acetyl-L-phenylalanine ethyl ester) 3.43e+04 M^-1 s^-1, concentration(N-Acetyl-L-phenylalanine ethyl ester) 0.001 to 0.008 M, kcat 13.02 s^-1, concentration(unknown compound) 1e-11 mol
  Ethanol + N-Acetyl-L-phenylalanine => N-Acetyl-L-phenylalanine ethyl ester + H2O; rate law Michaelis-Menten; pH 8, 30 °C; concentration(unknown compound) 2e-11 mol, kcat 0.063 s^-1, concentration(N-Acetyl-L-phenylalanine) 0.0025 to 0.02 M, Km(N-Acetyl-L-phenylalanine) 0.00842 M, kcat/Km(N-Acetyl-L-phenylalanine) 7.5 M^-1 s^-1
Bacillus subtilis: subtilisin (EC 3.4.21.62). Source: Kinetic and molecular properties of Bacillus subtilis IBTC-3 subtilisin (PMID 15649780).
  H2O + N-Acetyl-L-phenylalanine ethyl ester => Ethanol + N-Acetyl-L-phenylalanine; rate law Michaelis-Menten; pH 8, 30 °C; concentration(N-Acetyl-L-phenylalanine ethyl ester) 0.001 to 0.008 M, kcat/Km(N-Acetyl-L-phenylalanine ethyl ester) 1.545e+04 M^-1 s^-1, Km(N-Acetyl-L-phenylalanine ethyl ester) 0.00022 M, kcat 3.4 s^-1, concentration(unknown compound) 3e-11 mol
  Ethanol + N-Acetyl-L-phenylalanine => H2O + N-Acetyl-L-phenylalanine ethyl ester; rate law Michaelis-Menten; pH 8, 30 °C; concentration(unknown compound) 3.5e-11 mol, kcat/Km(N-Acetyl-L-phenylalanine) 26 M^-1 s^-1, kcat 0.022 s^-1, concentration(N-Acetyl-L-phenylalanine) 0.0025 to 0.02 M, Km(N-Acetyl-L-phenylalanine) 0.00085 M
Sus scrofa: carboxylesterase (EC 3.1.1.1), Q29550. Source: Nucleoside ester prodrug substrate specificity of liver carboxylesterase (PMID 16223870).
  N-Acetyl-L-phenylalanine ethyl ester + H2O => N-Acetyl-L-phenylalanine + Ethanol; tissue liver; pH 7.4, 37 °C; kcat 0.445 ± 0.01833 s^-1, Km(N-Acetyl-L-phenylalanine ethyl ester) 0.0004 ± 6e-05 M, concentration(unknown compound) 0.044 mg/ml, kcat/Km(N-Acetyl-L-phenylalanine ethyl ester) 1117 M^-1 s^-1, concentration(N-Acetyl-L-phenylalanine ethyl ester) 7.8e-05 to 0.005 M, Vmax 2.15e-05 ± 8.333e-07 mol s^-1 g^-1